Curated chemical-gene interactions, Comparative Toxicogenomics Database
Organism: Rattus norvegicus

Interactions in context:
- the compound binds to and results in increased activity of ADRB3 protein (PMID 18651730)

Compound: FK 175 (MeSH C117158)
